Organism: Homo sapiens

Regulation collected from pathway and interaction resources:
- GNB1 (Guanine nucleotide-binding protein G(I)/G(S)/G(T) subunit beta-1) inhibits [this gene product] [HINT, Lit-BM-17, SPIKE, Wang; PMID 15782186, 28437792, 29466332, 29726815, 30209400, 31080070, 31740855, 31915381, 32004469, 32047270, 32076264, 32193322, 32219215, 32296767, 32371397, 32690941, 32698187, 32724086, 32732395, 32807782, 32811827, 33027691, 33177239, 33264604, 33571431, 33571432, 33811074, 33858992, 33957078, 33961781, 34020960, 34083522, 34260945, 34433901, 34547628, 34711980, 34916631, 34937906, 35013280, 35271311, 35324283, 35333651, 35418677, 35418678, 35418679, 35672283, 35676276, 35687690, 35714614, 35858343, 35940204, 35940205, 35970999, 35982227, 36108005, 36385145, 36396650, 36563137, 36575181, 36593162, 36639690, 36721851, 36922591, 37001505, 37051308, 37148874, 37292845, 37327704, 37461561, 37478163, 37537379, 37737235, 37935376, 37935377, 37945893, 37973972, 38048360, 38062020, 38065938, 38182578, 38298116, 38335293, 38376112, 38418462, 38480881, 38603770, 38744983, 26186194, 16189514]
- GLP1R (Glucagon-like peptide 1 receptor) activates [this gene product] [HINT, KEGG, SIGNOR; PMID 26272612, 29466332, 31915381, 32690941, 32724086, 33027691, 33177239, 33957078, 34145245, 34260945, 34547628, 34937906, 35013280, 35217653, 38346960, 35065096]
- ADRB2 (Beta-2 adrenergic receptor) activates [this gene product] [BioGRID, CA1, HINT, KEGG, KEGG-MEDICUS, Lit-BM-17, SIGNOR, Wang; PMID 12036966, 6149763, 15782186, 31740855, 32655881, 38480881, 23798571, 14500986, 31160049]
- DRD1 (Dopamine receptor D1) activates [this gene product] [CA1, HINT, KEGG, KEGG-MEDICUS, SIGNOR, Wang; PMID 1832710, 2898118, 33571431, 33571432, 33750903, 35676276, 35687690, 31160049]
- GCGR (Glucagon receptor) activates [this gene product] [HINT, HPRD, KEGG, SIGNOR, Wang; PMID 1908089, 32193322, 32371397, 32732395, 35217653, 37001505, 37549266, 12626323]
- PTGIR (Prostacyclin receptor) activates [this gene product] [BioGRID, HINT, HPRD, KEGG, Lit-BM-17, SIGNOR; PMID 11895442, 16114876, 16352729, 16460020, 12488443, 38335293, 31160049]
- MC4R (Melanocortin receptor 4) activates [this gene product] [HINT, SIGNOR; PMID 33858992, 34433901, 34561620, 20371771, 22215617, 31160049]
- ADORA2A (Adenosine receptor A2a) activates [this gene product] [CA1, HINT, KEGG, SIGNOR, Wang; PMID 6162091, 8995267, 27462812, 29726815, 31160049]
- TSHR (Thyrotropin receptor) activates [this gene product] [HINT, HPRD, KEGG, KEGG-MEDICUS, NetPath, SIGNOR; PMID 35940204, 35940205, 9525885, 17891229, 25878058]
- ADCYAP1R1 (Pituitary adenylate cyclase-activating polypeptide type I receptor) activates [this gene product] [HINT, KEGG; PMID 32004469, 32047270, 32157248, 36385145]
- AVPR2 (Vasopressin V2 receptor) activates [this gene product] [HINT, HPRD, KEGG, KEGG-MEDICUS, SIGNOR; PMID 15782186, 34020960, 8621513, 31160049]
- [this gene product] (Neuroendocrine secretory protein 55) activates [this gene product] [HINT, HPRD, SPIKE, Wang; PMID 10598591, 17353931, 36170854, 7797570]
- [this gene product] (Guanine nucleotide-binding protein G(s) subunit alpha isoforms short) activates [this gene product] [HINT, HPRD, SPIKE, Wang; PMID 10598591, 17353931, 36170854, 7797570]
- [this gene product] (Guanine nucleotide-binding protein G(s) subunit alpha isoforms XLas) activates [this gene product] [HINT, HPRD, SPIKE, Wang; PMID 10598591, 17353931, 36170854, 7797570]
- HTR6 (5-hydroxytryptamine receptor 6) activates [this gene product] [HINT, HPRD, SIGNOR, Wang; PMID 11916537, 35714614, 37327704, 31160049]
- PTH1R (Parathyroid hormone/parathyroid hormone-related peptide receptor) activates [this gene product] [HINT, KEGG, KEGG-MEDICUS, SIGNOR; PMID 35932760, 37148874, 37286611, 28363951]
- ADORA2B (Adenosine receptor A2b) activates [this gene product] [HINT, SIGNOR, Wang; PMID 36563137, 36575181, 31160049]
- CCKAR (Cholecystokinin receptor type A) activates [this gene product] [HINT, SIGNOR; PMID 34086670, 35672283, 31160049]
- CRHR1 (Corticotropin-releasing hormone receptor 1) activates [this gene product] [HINT, HPRD, KEGG, KEGG-MEDICUS, SIGNOR; PMID 32004469, 10598591, 22869609]
- GPR119 (Glucose-dependent insulinotropic receptor) activates [this gene product] [HINT, KEGG, SIGNOR; PMID 35970999, 36396650, 31160049]
- GPR174 (Probable G protein-coupled receptor 174) activates [this gene product] [HINT, SIGNOR; PMID 37737235, 38048360, 31160049]
- HTR4 (5-hydroxytryptamine receptor 4) activates [this gene product] [CA1, HINT, KEGG, SIGNOR, Wang; PMID 2314390, 35714614, 31160049]
- PTGER2 (Prostaglandin E2 receptor EP2 subtype) activates [this gene product] [HINT, KEGG, SIGNOR; PMID 33811074, 16293724, 31160049]
- PTGER4 (Prostaglandin E2 receptor EP4 subtype) activates [this gene product] [HINT, SIGNOR; PMID 33264604, 37478163, 31160049]
- TACR1 (Substance-P receptor) activates [this gene product] [HINT, SIGNOR; PMID 34711980, 37973972, 31160049]
- ADRB3 (Beta-3 adrenergic receptor) activates [this gene product] [HPRD, KEGG, KEGG-MEDICUS, SIGNOR, Wang; PMID 8011597, 31160049]
- CALCRL (Calcitonin gene-related peptide type 1 receptor) activates [this gene product] [HINT, KEGG; PMID 30209400, 32296767]
- GHRHR (Growth hormone-releasing hormone receptor) activates [this gene product] [HINT, KEGG, KEGG-MEDICUS; PMID 33060564, 34599099]
- GIPR (Gastric inhibitory polypeptide receptor) activates [this gene product] [HINT, SIGNOR; PMID 35333651, 35065096]
- GNGT1 (Guanine nucleotide-binding protein G(T) subunit gamma-T1) inhibits [this gene product] [HINT, HPRD, Wang; PMID 15368366, 33961781]
- GNRHR (Gonadotropin-releasing hormone receptor) activates [this gene product] [KEGG, SIGNOR, SPIKE, Wang; PMID 31160049, 8386608]
- GPR161 (G protein-coupled receptor 161) activates [this gene product] [HINT, SIGNOR; PMID 37292845, 23332756]
- HRH2 (Histamine H2 receptor) activates [this gene product] [HINT, KEGG, SIGNOR, Wang; PMID 38418462, 31160049]
- HTR7 (5-hydroxytryptamine receptor 7) activates [this gene product] [HINT, SIGNOR, Wang; PMID 35714614, 31160049]
- MC1R (Melanocyte-stimulating hormone receptor) activates [this gene product] [KEGG, SIGNOR, Wang; PMID 20371771, 31160049]
- MC3R (Melanocortin receptor 3) activates [this gene product] [KEGG, SIGNOR; PMID 20371771, 22215617]
- MC5R (Melanocortin receptor 5) activates [this gene product] [SIGNOR; PMID 20371771, 31160049]
- OXTR (Oxytocin receptor) activates [this gene product] [KEGG, SIGNOR; PMID 30739093, 31160049]
- PTGDR (Prostaglandin D2 receptor) activates [this gene product] [HPRD, SIGNOR; PMID 12672054, 31160049]
- PTGFR (Prostaglandin F2-alpha receptor) activates [this gene product] [HINT, SIGNOR; PMID 38065938, 31160049]
- SCTR (Secretin receptor) activates [this gene product] [HINT, KEGG; PMID 32811827, 33008599]
- ADORA1 (Adenosine receptor A1) activates [this gene product] [HPRD, KEGG; PMID 10521440]
- ADRA1A (Alpha-1A adrenergic receptor) activates [this gene product] [SIGNOR; PMID 31160049]
- ADRA1B (Alpha-1B adrenergic receptor) activates [this gene product] [SIGNOR; PMID 31160049]
- ADRA1D (Alpha-1D adrenergic receptor) activates [this gene product] [SIGNOR; PMID 31160049]
- ADRB1 (Beta-1 adrenergic receptor) activates [this gene product] [KEGG, SIGNOR, Wang; PMID 31160049]
- ARRB1 (Beta-arrestin-1) activates [this gene product] [IntAct, Lit-BM-17, Wang; PMID 23353685]
- AVPR1A (Vasopressin V1a receptor) activates [this gene product] [SIGNOR; PMID 31160049]
- AVPR1B (Vasopressin V1b receptor) activates [this gene product] [SIGNOR; PMID 31160049]
- BDKRB1 (B1 bradykinin receptor) activates [this gene product] [SIGNOR; PMID 31160049]
- CCKBR (Gastrin/cholecystokinin type B receptor) activates [this gene product] [SIGNOR; PMID 31160049]
- DRD5 (Dopamine receptor D5) activates [this gene product] [SIGNOR, Wang; PMID 31160049]
- EDNRA (Endothelin-1 receptor) activates [this gene product] [SIGNOR, Wang; PMID 31160049]
- EDNRB (Endothelin receptor type B) activates [this gene product] [SIGNOR; PMID 31160049]
- F2RL1 (Proteinase-activated receptor 2) activates [this gene product] [SIGNOR; PMID 31160049]
- F2RL2 (Proteinase-activated receptor 3) activates [this gene product] [SIGNOR; PMID 31160049]
- F2RL3 (Proteinase-activated receptor 4) activates [this gene product] [SIGNOR; PMID 31160049]
- FFAR1 (Free fatty acid receptor 1) activates [this gene product] [SIGNOR; PMID 31160049]
- FFAR2 (Free fatty acid receptor 2) activates [this gene product] [SIGNOR; PMID 31160049]
- FFAR4 (Free fatty acid receptor 4) activates [this gene product] [SIGNOR; PMID 31160049]
- FZD3 (Frizzled-3) activates [this gene product] [HINT, Wang; PMID 38182578]
- FZD6 (Frizzled-6) activates [this gene product] [HINT, Wang; PMID 38182578]
- FZD7 (Frizzled-7) activates [this gene product] [SIGNOR; PMID 22944199]
- GHSR (Growth hormone secretagogue receptor type 1) activates [this gene product] [SIGNOR; PMID 31160049]
- GNAI1 (Guanine nucleotide-binding protein G(i) subunit alpha-1) inhibits [this gene product] [ACSN, Wang; PMID 10999941]
- GPER1 (G protein-coupled estrogen receptor 1) activates [this gene product] [KEGG, SIGNOR; PMID 10696571]
- GPR132 (Probable G protein-coupled receptor 132) activates [this gene product] [SIGNOR; PMID 31160049]
- GRM1 (Metabotropic glutamate receptor 1) activates [this gene product] [KEGG, SIGNOR; PMID 20055706]
- GRM2 (Metabotropic glutamate receptor 2) activates [this gene product] [SIGNOR; PMID 20055706]
- GRM3 (Metabotropic glutamate receptor 3) activates [this gene product] [SIGNOR; PMID 20055706]
- GRM4 (Metabotropic glutamate receptor 4) activates [this gene product] [SIGNOR; PMID 20055706]
- GRM5 (Metabotropic glutamate receptor 5) activates [this gene product] [SIGNOR; PMID 20055706]
- GRM6 (Metabotropic glutamate receptor 6) activates [this gene product] [SIGNOR; PMID 20055706]
- GRM7 (Metabotropic glutamate receptor 7) activates [this gene product] [SIGNOR; PMID 20055706]
- GRM8 (Metabotropic glutamate receptor 8) activates [this gene product] [SIGNOR; PMID 20055706]
- GRPR (Gastrin-releasing peptide receptor) activates [this gene product] [SIGNOR; PMID 31160049]
- HRH1 (Histamine H1 receptor) activates [this gene product] [SIGNOR; PMID 31160049]
- HTR1A (5-hydroxytryptamine receptor 1A) activates [this gene product] [CA1; PMID 2941565]
- LHCGR (Lutropin-choriogonadotropic hormone receptor) activates [this gene product] [HPRD, KEGG, KEGG-MEDICUS; PMID 10493819]
- LPAR2 (Lysophosphatidic acid receptor 2) activates [this gene product] [SIGNOR; PMID 31160049]
- LPAR4 (Lysophosphatidic acid receptor 4) activates [this gene product] [SIGNOR, Wang; PMID 31160049]
- LPAR6 (Lysophosphatidic acid receptor 6) activates [this gene product] [KEGG, SIGNOR; PMID 23182454]
- MC2R (Adrenocorticotropic hormone receptor) activates [this gene product] [KEGG, SIGNOR; PMID 20371771]
- MCHR1 (Melanin-concentrating hormone receptor 1) activates [this gene product] [SIGNOR; PMID 31160049]
- MCHR2 (Melanin-concentrating hormone receptor 2) activates [this gene product] [SIGNOR; PMID 31160049]
- MDM2 (E3 ubiquitin-protein ligase Mdm2) inhibits [this gene product] [SIGNOR; PMID 18948082]
- MRGPRX1 (Mas-related G protein-coupled receptor member X1) activates [this gene product] [SIGNOR; PMID 31160049]
- MRGPRX2 (Mas-related G protein-coupled receptor member X2) activates [this gene product] [SIGNOR; PMID 31160049]
- MYC (Myc proto-oncogene protein) inhibits [this gene product] [SPIKE; PMID 17093053]
- NMBR (Neuromedin-B receptor) activates [this gene product] [SIGNOR; PMID 31160049]
- OXGR1 (2-oxoglutarate receptor 1) activates [this gene product] [SIGNOR; PMID 31160049]
- P2RY1 (P2Y purinoceptor 1) activates [this gene product] [SIGNOR; PMID 31160049]
- P2RY11 (P2Y purinoceptor 11) activates [this gene product] [KEGG, SIGNOR; PMID 31160049]
- P2RY2 (P2Y purinoceptor 2) activates [this gene product] [SIGNOR; PMID 31160049]
- P2RY6 (P2Y purinoceptor 6) activates [this gene product] [SIGNOR; PMID 31160049]
- PTAFR (Platelet-activating factor receptor) activates [this gene product] [SIGNOR; PMID 31160049]
- PTGER1 (Prostaglandin E2 receptor EP1 subtype) activates [this gene product] [SIGNOR, Wang; PMID 31160049]
- S1PR3 (Sphingosine 1-phosphate receptor 3) activates [this gene product] [SIGNOR; PMID 31160049]
- TACR3 (Neuromedin-K receptor) activates [this gene product] [SIGNOR; PMID 31160049]
- UTS2R (Urotensin-2 receptor) activates [this gene product] [SIGNOR; PMID 31160049]
- Signalling regulators without a cited paper, each activates [this gene product]: ARRB2, BFAR, CD44, DUSP2, NR1H4, OPN4, OPRM1, PSMG1, SPAG11A, SPAG11B [KEGG]; CHRM1, CHRM3, CHRM5, ESR1, ESR2, GCG, GRK4, HTR5A, IL1A, PRKACB, PRKACG, PRKAR1A, PRKAR1B, PRKAR2A, PRKAR2B, PRKCA, PRKCB, WNT11, WNT4, WNT5A, WNT6 [Wang]; CRHR2, MC2R+MRAP [KEGG-MEDICUS]; FSHR [KEGG, KEGG-MEDICUS]
- Signalling regulators without a cited paper, each inhibits [this gene product]: GNAZ [Wang]; PITX2 [Cui2007, Wang]
- AR (Androgen receptor) regulates transcription of [this gene product] [HTRIdb; PMID 20610535]
- FOXP3 (Forkhead box protein P3) regulates transcription of [this gene product] [HTRIdb; PMID 20554955]
- GATA1 (Erythroid transcription factor) induces transcription of [this gene product] [GEREDB, TRRUST, DoRothEA confidence D; PMID 11418466]
- RUNX2 (Runt-related transcription factor 2) induces transcription of [this gene product] [ExTRI, NTNU.Curated; PMID 16442859]
- YY1 (Transcriptional repressor protein YY1) induces transcription of [this gene product] [ENCODE-distal, ReMap, TRRUST, DoRothEA confidence B; PMID 18458536]
- Transcription factors without a cited paper, each regulates transcription of [this gene product]: E2F2 [HOCOMOCO, RegNetwork, TRED, DoRothEA confidence C]; E2F4 [JASPAR, PAZAR, RegNetwork, TRED, DoRothEA confidence A]
- Small molecules without a cited paper, each acts on [this gene product]: 3385 [CancerDrugsDB]
- Binding partners, no direction known: [this gene product] [HINT, HPRD; PMID 10598591, 17353931, 36170854, 7797570]; NUCB1 [HINT, HPRD; PMID 9647645]; RGS2 [HPRD, SPIKE; PMID 9794454, 16189514]; RIC8B [HINT, HPRD, Lit-BM-17; PMID 12652642, 33961781]; TTC1 [HPRD, InnateDB, SPIKE; PMID 12748287, 16189514]

Intercellular roles and location: adhesion, cell adhesion, ecm, intracellular, plasma membrane, receptor, secreted, transmembrane
SIGNOR pathways: GLP-1 and GIP receptor signaling in PDAC; GPCR_CRC; GPCR_HCC; Glutamatergic synapse; Oxytocin signaling; Thyroid Hormone Metabolism; WNT Signaling
NetPath pathways: Corticotropin-releasing hormone (CRH); Ghrelin; Thyroid-stimulating hormone (TSH)

Target: GNAS
Identifier: P84996
Protein name: Protein ALEX